A central circuit for the circadian control of aggression and its associated autonomic support during aggressive encounters
A time to fight: circadian control of aggression and associated autonomic support. William D. Todd, et al. Auton Neurosci. ;217:35-40. PMC6372319, F1

The suprachiasmatic nucleus (SCN) controls circadian rhythms through its projections to hypothalamic regions. Rhythms in aggression propensity are regulated by the SCN via the subparaventricular zone (SPZ), which receives the majority of SCN axonal output and projects to neurons in the ventromedial hypothalamus (VMH) that promote attack behavior, including those that express estrogen receptor 1 (Esr1). SPZ neurons also innervate the dorsomedial hypothalamus (DMH), forming a circuit by which the SCN regulates circadian rhythms of sleep-wake, locomotor activity, and feeding behavior. DMH neurons also innervate two key centers for sympathetic responses during “fight-or-flight” stress, the rostral ventrolateral medulla (RVLM) and raphe pallidus (RPa), forming a pathway that likely underlies the rhythmic autonomic support during temporal changes in aggression propensity. Similarly, DMH projections to the paraventricular nucleus (PV) are thought to modulate the corticotropin-releasing-hormone (CRH) response to stressful stimuli and also modulate circadian rhythms of corticosterone. The DMH also projects to orexin neurons in the lateral hypothalamus (LH), which have been suggested to regulate the hyperarousal during fight-or-flight responses. Finally, DMH neurons also receive innervation from the region of the VMH associated with promoting aggression, representing the possible pathway by which aggressive behavior reciprocally influences circadian autonomic regions. Hatched lines represent relatively sparser projections from the SCN to the DMH and PV, compared to SCN projections to the SPZ.
